Relations of Homo sapiens NLRP3P1 in Comparative Toxicogenomics Database, through Pathway Commons

NLRP3P1 is affected by aristolochic acid A [PMID 33212167].